EC 1.1.1.co (BRENDA)
BRENDA pathways: CO2 fixation in Crenarchaeota; glutamate and glutamine metabolism
KEGG pathways: Butanoate metabolism; Microbial metabolism in diverse environments
MetaCyc pathways: 3-hydroxypropanoate/4-hydroxybutanate cycle; 4-aminobutanoate degradation IV; crotonyl-CoA/ethylmalonyl-CoA/hydroxybutyryl-CoA cycle (engineered)